1,6-dinitropyrene
Oryctolagus cuniculus, Comparative Toxicogenomics Database, MeSH C033309

Interactions in context:
- POR protein affects the metabolism of 1,6-dinitropyrene (PMID 2180560)
